The workflow of HCSD design
HCSD: the human cancer secretome database. Amir Feizi, et al. Database (Oxford). 2015;2015:bav051. PMC4480035, F1

The workflow of HCSD design. (a) Appling the selection criteria, first all the cancer secretome data were collected and processed from literatures. (b) Then, I all the complementary annotation and cross references were obtainedfrom UniProt, Ensembl, bioDBnet and Entrez using thethe reported protein or gene IDs in the data tables. (c) Next, the secretory pathway features including signal peptide, transmembrane domains and nonclassic secretory proteins were predicted using CBS prediction servers (). The secondary structures and PTMs information were retrieved from UniProt (). (d) Based on the proteomics strategy used, the secretome data were divided into label-free and label-based studies. (e) The structured data tables used as input to MySQL to generate searchable data tables by end user (http://www.mysql.com/). (f) For the web server lighttpd is used to query the database (http://www.lighttpd.net/) and the web application and the interface were implemented using web.py (www.webpy.org), Javascript (http://en.wikipedia.org/wiki/JavaScript), jQuery (http://jquery.com/) and D3 (http://d3js.org/).
